PLEC
Organism: Homo sapiens
Identifier: Q15149
Protein name: Plectin

Regulation collected from pathway and interaction resources:
- CDK1 (Cyclin-dependent kinase 1) inhibits PLEC [HPRD, HPRD-phos, NetworKIN, PhosphoPoint, PhosphoSite, SIGNOR, iPTMnet, phosphoELM; PMID 8626512, 17570479, 19709076]
- ATM (Serine-protein kinase ATM) acts on PLEC [NetworKIN, SPIKE; PMID 17570479, 17525332]
- CCNB1+CDK1 complex inhibits PLEC [SIGNOR; PMID 19709076, 8626512]
- CASP8 (Caspase-8) acts on PLEC [HPRD, HPRD-phos; PMID 10891503]
- EGFR (Epidermal growth factor receptor) acts on PLEC [CancerCellMap, HPRD, NetPath, PhosphoPoint, Wang; PMID 12577067]
- MKNK2 (MAP kinase-interacting serine/threonine-protein kinase 2) acts on PLEC [PhosphoSite, REACH, iPTMnet; PMID 23843618]
- PRKACA (cAMP-dependent protein kinase catalytic subunit alpha) acts on PLEC [PhosphoSite, iPTMnet; PMID 23843618]
- Signalling regulators without a cited paper, each acts on PLEC: AURKB [HPRD, PhosphoSite, iPTMnet]
- AR (Androgen receptor) regulates transcription of PLEC [HTRIdb; PMID 20610535]
- FOXP3 (Forkhead box protein P3) regulates transcription of PLEC [HTRIdb; PMID 20554955]
- TP63 (Tumor protein 63) induces transcription of PLEC [ReMap, SIGNOR, DoRothEA confidence D; PMID 28595999]
- hsa-miR-124-3p targets the mRNA of PLEC [miRTarBase; PMID 33330445]
- Cleavage at Asp2228 by CASP8 [HPRD; PMID 10891503]
- Cleavage at Asp2238 by CASP8 [HPRD; PMID 10891503]
- Cleavage at Asp2246 by CASP8 [HPRD; PMID 10891503]
- Cleavage at Asp2260 by CASP8 [HPRD; PMID 10891503]
- Cleavage at Asp2264 by CASP8 [HPRD; PMID 10891503]
- Cleavage at Asp2397 by CASP8 [HPRD; PMID 10891503]
- Phosphorylation at Thr2886 by AURKB [HPRD, PhosphoSite]
- Phosphorylation at Thr4370 by CDK1 [HPRD, KEA; PMID 8626512]
- Phosphorylation at Thr4380 by CDK1 [HPRD, KEA; PMID 8626512]
- Phosphorylation at Thr4388 by CDK1 [HPRD, KEA; PMID 8626512]
- Phosphorylation at Thr4402 by CDK1 [HPRD, KEA; PMID 8626512]
- Phosphorylation at Thr4406 by CDK1 [HPRD, KEA; PMID 8626512]
- Phosphorylation at Thr4539 by CDK1 [HPRD, KEA, PhosphoSite, SIGNOR, phosphoELM; PMID 8626512, 19709076]; CCNB1 [SIGNOR; PMID 19709076, 8626512]
- Phosphorylation at Ser4642 by MKNK2 [PhosphoSite, REACH; PMID 23843618]; PRKACA [PhosphoSite]
- Binding partners, no direction known: ACTB [Adhesome, Wang; PMID 15128297]; CASP3 [Cui2007, Wang]; COL17A1 [CancerCellMap, Cui2007, HPRD, NetPath, Wang; PMID 12482924]; DVL1 [Cui2007, Wang]; GAB2 [Cui2007, Wang]; GRB2 [Adhesome, DOMINO, NetPath, SPIKE, Wang; PMID 12577067, 17145710]; ITGB1 [Adhesome, Wang; PMID 10525545]; ITGB4 [Adhesome, CancerCellMap, Cui2007, HINT, HPRD, Lit-BM-17, NetPath, SPIKE, Wang; PMID 19242489, 10525545, 14517317, 9247637, 9531560, 11328943, 14668477, 16713569]; PLEC [HINT, NetPath; PMID 19242489, 21288893, 24037245, 27413182, 12577067]; PLEKHA5 [SPIKE; PMID 20936779]; SMAD9 [HPRD, SPIKE; PMID 15231748]; STAT1 [Cui2007, Wang]; STAT3 [Cui2007, Wang]; TJP1 [DOMINO, SPIKE; PMID 16944923]; VIM [Adhesome, HPRD, Wang; PMID 11441066, 3027087, 6955088]

Intercellular roles and location: ecm, intracellular, intracellular intercellular related, transmembrane, transmembrane predicted
NetPath pathways: Alpha6 Beta4 Integrin; Epidermal growth factor receptor (EGFR); Thymic stromal lymphopoietin (TSLP)